# FruR regulon

Organism: Pseudomonas entomophila L48
Source: RegPrecise 3
Regulator type: Transcription factor
Regulation mode: repressor
Size: 4 genes in 2 operons
Method: comparative genomics reconstruction; positions are relative to the first gene's start codon

Regulated operons:
- fruB-fruK-fruA. Site: GATTAAACGATTCAGC at -142 (score 4.5). Genes: fruB (PSEEN0932): Fructose-specific phosphocarrier protein HPr (EC 2.7.1.69) / PTS system, fructose-specific IIA component (EC 2.7.1.69); fruK (PSEEN0933): 1-phosphofructokinase (EC 2.7.1.56); fruA (PSEEN0934): PTS system, fructose-specific IIB component (EC 2.7.1.69) / PTS system, fructose-specific IIC component (EC 2.7.1.69).
- fruR. Site: GCTGAATCGTTTAATC at -170 (score 5). Genes: fruR (PSEEN0931): Fructose operon transcriptional regulator FruR, LacI family.

Biological process: Fructose utilization
Effector: Fructose-1-phosphate; Fructose-1,6-diphosphate
Regulator family: LacI
Regulator locus tag: PSEEN0931
Regulog: FruR - Pseudomonadaceae
